MNXR194273: reaction in the MetaNetX namespace

Reaction: PMF (MNXM01) [side 1] + L-alanyl-L-prolylglycine (MNXM1119266) [side 1] = PMF (MNXM01) [side 2] + L-alanyl-L-prolylglycine (MNXM1119266) [side 2]
Mass and charge balanced. Transport between compartments.

The same reaction in each source database:
- Rhea 64432: L-alanyl-L-prolylglycine(out) + H(+)(out) = L-alanyl-L-prolylglycine(in) + H(+)(in)
